# CLK4 (CDC like kinase 4)

Organism: Homo sapiens
Source: iPTMnet

Substrates (phosphorylation sites) (1):
- ABL1 (ABL proto-oncogene 1, non-receptor tyrosine kinase): T735 (neXtProt); T735 (SIGNOR); PMID 18794806
